# phycobiliprotein cysteine-84 phycobilin lyase
EC 4.4.1.29
Class: Lyases > Carbon-sulfur lyases > Carbon-sulfur lyases (only sub-subclass identified to date)
Systematic name: [phycobiliprotein]-Cys84-phycobilin:phycobilin lyase
Also called: cpcS (gene name); cpeS (gene name); cpcS1 (gene name); cpcU (gene name); phycocyanobilin:Cys-beta84-phycobiliprotein lyase

Reaction:
* (1) [C-phycocyanin beta-subunit]-Cys84-phycocyanobilin = apo-[C-phycocyanin beta-subunit] + (2R,3E)-phycocyanobilin
* (2) [phycoerythrocyanin beta-subunit]-Cys84-phycocyanobilin = apo-[phycoerythrocyanin beta-subunit] + (2R,3E)-phycocyanobilin
* (3) [allophycocyanin alpha-subunit]-Cys84-phycocyanobilin = apo-[allophycocyanin alpha-subunit] + (2R,3E)-phycocyanobilin
* (4) [allophycocyanin beta-subunit]-Cys84-phycocyanobilin = apo-[allophycocyanin beta-subunit] + (2R,3E)-phycocyanobilin
* (5) [C-phycoerythrin alpha-subunit]-Cys84-phycoerythrobilin = apo-[C-phycoerythrin alpha-subunit] + (2R,3E)-phycoerythrobilin
* (6) [C-phycoerythrin beta-subunit]-Cys84-phycoerythrobilin = apo-[C-phycoerythrin beta-subunit] + (2R,3E)-phycoerythrobilin

Substrates:
* [C-phycocyanin beta-subunit]-Cys84-phycocyanobilin; [phycoerythrocyanin beta-subunit]-Cys84-phycocyanobilin; [allophycocyanin alpha-subunit]-Cys84-phycocyanobilin; [allophycocyanin beta-subunit]-Cys84-phycocyanobilin; [C-phycoerythrin alpha-subunit]-Cys84-phycoerythrobilin; [C-phycoerythrin beta-subunit]-Cys84-phycoerythrobilin

Products:
* apo-[C-phycocyanin beta-subunit]; (2R,3E)-phycocyanobilin; apo-[phycoerythrocyanin beta-subunit]; apo-[allophycocyanin alpha-subunit]; apo-[allophycocyanin beta-subunit]; apo-[C-phycoerythrin alpha-subunit]; (2R,3E)-phycoerythrobilin; apo-[C-phycoerythrin beta-subunit]

Comment:
* The enzyme, found in cyanobacteria and red algae, catalyses the attachment of phycobilin chromophores to cysteine 84 of several phycobiliproteins (the numbering used here corresponds to the enzyme from Anabaena, in other organisms the number may vary slightly). It can attach phycocyanobilin to the beta subunits of C-phycocyanin and phycoerythrocyanin and to both subunits of allophycocyanin. In addition, it can attach phycoerythrobilin to both subunits of C-phycoerythrin.

History:
* EC 4.4.1.29 created 2015

References:
* Zhao KH et al. Chromophore attachment to phycobiliprotein beta-subunits: phycocyanobilin:cysteine-beta84 phycobiliprotein lyase activity of CpeS-like protein from Anabaena Sp. PCC7120. J Biol Chem 281:8573-81 (2006) PMID:16452471
* Zhao KH et al. Phycobilin:cystein-84 biliprotein lyase, a near-universal lyase for cysteine-84-binding sites in cyanobacterial phycobiliproteins. Proc Natl Acad Sci U S A 104:14300-5 (2007) PMID:17726096
* Saunee NA et al. Biogenesis of phycobiliproteins: II. CpcS-I and CpcU comprise the heterodimeric bilin lyase that attaches phycocyanobilin to CYS-82 OF beta-phycocyanin and CYS-81 of allophycocyanin subunits in Synechococcus sp. PCC 7002. J Biol Chem 283:7513-22 (2008) PMID:18199753
* Kupka M et al. Catalytic mechanism of S-type phycobiliprotein lyase: chaperone-like action and functional amino acid residues. J Biol Chem 284:36405-14 (2009) PMID:19864423
